BEND5 (Homo sapiens): relations recorded in Comparative Toxicogenomics Database
This database curates links between chemicals and genes. Its gene-to-gene pairs are inferred by rule, often only because both genes are linked to the same chemical, so the cited papers may not show a direct effect.

BEND5 has its expression controlled by NOG [PMID 27188386].
BEND5 is affected by N(alpha)-methyl-L-tryptophan [PMID 31054353]; adefovir pivoxil [PMID 25596134]; amphotericin B [PMID 28534445]; atrazine [PMID 22378314]; benzo[a]pyrene [PMID 27901495, 30157460]; benzo[e]pyrene [PMID 30157460]; cadmium dichloride [PMID 25596134]; chloroacetaldehyde [PMID 25596134]; cidofovir anhydrous [PMID 25596134]; cisplatin [PMID 25596134]; clodronic acid [PMID 25596134]; cyclosporin A [PMID 25596134, 27989131]; dioxygen [PMID 25596134]; dorsomorphin [PMID 27188386]; entinostat [PMID 26272509, 27188386]; fonofos [PMID 22847954]; isotretinoin [PMID 20436886]; methapyrilene [PMID 30157460]; methyl methanesulfonate [PMID 23649840]; parathion [PMID 22847954]; phenylmercury acetate [PMID 26272509, 27188386]; silicon dioxide [PMID 23806026, 25895662]; sodium arsenite [PMID 28589171]; sunitinib [PMID 31533062]; terbufos [PMID 22847954].
BEND5 is affected by trichostatin A [PMID 26272509, 27188386]; valproic acid [PMID 21427059, 23179753, 25979313, 27188386, 28001369]; zoledronic acid [PMID 24714768, 25596134].